acadesine
Homo sapiens, Comparative Toxicogenomics Database, MeSH C011651

Acadesine results in increased expression of protein:
- COX4I1, NRF1, PPARGC1A, SIRT1 (PMID 28556920)

Acadesine results in decreased expression of protein:
- CLDN2, RHOA (PMID 37121296)

Acadesine results in decreased expression of mRNA:
- MEF2C (PMID 15864539)

Acadesine results in increased phosphorylation of protein:
- PRKAA1 (PMID 22815988)

Acadesine results in increased expression of mRNA:
- SLC2A1 (PMID 15864539)

Interactions in context:
- acadesine promotes the reaction [Artesunate results in decreased expression of BCL2 protein] (PMID 33002460)
- acadesine promotes the reaction [Isoniazid results in increased cleavage of CASP3 protein] (PMID 28556920)
- acadesine promotes the reaction [Capsaicin results in increased expression of CDH1 protein] (PMID 36044967)
- acadesine promotes the reaction [Capsaicin results in decreased expression of CDH2 protein] (PMID 36044967)
- acadesine promotes the reaction [solasodine results in decreased expression of CLDN2 protein] (PMID 37121296)
- acadesine inhibits the reaction [Isoniazid results in decreased expression of COX4 protein] (PMID 28556920)
- acadesine inhibits the reaction [Dibutyl Phthalate results in increased expression of FASN protein] (PMID 33508418)
- acadesine inhibits the reaction [Dibutyl Phthalate results in increased expression of GPAM protein] (PMID 33508418)
- acadesine inhibits the reaction [[Oleic Acid co-treated with Dibutyl Phthalate] results in increased expression of GPAM protein] (PMID 33508418)
- acadesine promotes the reaction [Capsaicin affects the localization of MAP1LC3A protein] (PMID 36044967)
- acadesine promotes the reaction [Artesunate results in increased lipidation of MAP1LC3B protein] (PMID 33002460)
- acadesine promotes the reaction [Artesunate results in decreased phosphorylation of MTOR protein] (PMID 33002460)
- acadesine promotes the reaction [Capsaicin results in decreased phosphorylation of MTOR protein] (PMID 36044967)
- acadesine inhibits the reaction [Isoniazid results in decreased expression of NRF1 protein] (PMID 28556920)
- acadesine promotes the reaction [Artesunate results in increased cleavage of PARP1 protein] (PMID 33002460)
- acadesine inhibits the reaction [[Glucose co-treated with Palmitic Acid] results in decreased expression of PPARA mRNA] (PMID 39265716)
- acadesine inhibits the reaction [[Glucose co-treated with Palmitic Acid] results in decreased expression of PPARG mRNA] (PMID 39265716)
- acadesine inhibits the reaction [[Glucose co-treated with Palmitic Acid] results in decreased expression of PPARGC1A mRNA] (PMID 39265716)
- acadesine inhibits the reaction [[Glucose co-treated with Palmitic Acid] results in decreased expression of PPARGC1A protein] (PMID 39265716)
- acadesine inhibits the reaction [Isoniazid results in decreased expression of PPARGC1A protein] (PMID 28556920)
- acadesine promotes the reaction [Capsaicin results in increased expression of PRKAA1 protein] (PMID 36044967)
- acadesine promotes the reaction [Capsaicin results in increased expression of PRKAA2 protein] (PMID 36044967)
- acadesine inhibits the reaction [Fluorouracil results in increased expression of PTGS2 protein] (PMID 15896711)
- acadesine inhibits the reaction [[Fluorouracil results in increased expression of PTGS2 protein] which results in increased abundance of and results in increased secretion of Dinoprostone] (PMID 15896711)
- acadesine inhibits the reaction [Isoniazid results in decreased expression of SIRT1 protein] (PMID 28556920)
- acadesine inhibits the reaction [Dibutyl Phthalate results in increased expression of SREBF1 protein] (PMID 33508418)
- acadesine inhibits the reaction [[Glucose co-treated with Palmitic Acid] results in decreased expression of TERT mRNA] (PMID 39265716)
- acadesine inhibits the reaction [[Glucose co-treated with Palmitic Acid] results in decreased expression of TERT protein] (PMID 39265716)
- acadesine inhibits the reaction [[Glucose co-treated with Palmitic Acid] results in decreased expression of TFAM mRNA] (PMID 39265716)
- acadesine promotes the reaction [Artesunate results in increased phosphorylation of ULK1 protein] (PMID 33002460)

Effects on cell and tissue processes:
- acadesine results in increased apoptotic process, in HT29 Cells (PMID 15896711)
- acadesine results in increased apoptotic process, in Tumor Cells, Cultured (PMID 20664053)
- Fluorouracil promotes the reaction [acadesine results in increased apoptotic process], in HT29 Cells (PMID 15896711)
- acadesine promotes the reaction [Artesunate results in decreased cellular metabolic process], in Urinary Bladder, Cell Line, Tumor (PMID 33002460)
- acadesine inhibits the reaction [[Glucose co-treated with Palmitic Acid] results in decreased cytochrome-c oxidase activity], in Kidney Tubules, Proximal, Cell Line, Transformed, Mitochondria (PMID 39265716)
- acadesine inhibits the reaction [[[perfluorooctane sulfonic acid results in increased gluconeogenesis] which results in increased chemical synthesis of Glucose] which affects glucose homeostasis], in Hep G2 Cells (PMID 33844015)
- acadesine affects the reaction [Dibutyl Phthalate affects lipid droplet formation], in Hep G2 Cells (PMID 33508418)
- acadesine affects the reaction [[Oleic Acid co-treated with Dibutyl Phthalate] affects lipid droplet formation], in Hep G2 Cells (PMID 33508418)
- acadesine inhibits the reaction [[[Glucose co-treated with Palmitic Acid] affects regulation of mitochondrial membrane potential] which results in increased mitochondrial depolarization], in Kidney Tubules, Proximal, Cell Line, Transformed, Mitochondria (PMID 39265716)
- acadesine inhibits the reaction [[Glucose co-treated with Palmitic Acid] results in increased mitochondrial depolarization], in Kidney Tubules, Proximal, Cell Line, Transformed, Mitochondria (PMID 39265716)
- acadesine results in decreased monoatomic ion transport, in Lung, Epithelial Cells, Cell Line (PMID 15919715)
- acadesine inhibits the reaction [[Glucose co-treated with Palmitic Acid] results in decreased NADH dehydrogenase (ubiquinone) activity], in Kidney Tubules, Proximal, Cell Line, Transformed, Mitochondria (PMID 39265716)
- acadesine inhibits the reaction [1-Methyl-4-phenylpyridinium results in increased positive regulation of reactive oxygen species biosynthetic process], in Cell Line, Tumor (PMID 36078115)
- acadesine inhibits the reaction [[[Glucose co-treated with Palmitic Acid] results in increased reactive oxygen species metabolic process] which results in increased abundance of Reactive Oxygen Species], in Kidney Tubules, Proximal, Cell Line, Transformed (PMID 39265716)
- acadesine promotes the reaction [Isoniazid affects regulation of mitochondrial membrane potential], in Hep G2 Cells, Mitochondria (PMID 28556920)
- [shuanghuang shengbai affects ribonucleoside metabolic process] which affects the abundance of acadesine, in Lung, Cell Line, Tumor, Serum (PMID 36933457)
